# nuclear receptor binding SET domain protein 2
Class: enzyme
Family: Histone methyltransferases (HMTs)
Genes: human NSD2; mouse Nsd2; rat Nsd2

Ligands:
compound 15a [PMID: 36642961] (inhibitor, inhibition; pIC50 6.6; human; PMID 36642961)
LLC0424 (binding; human; PROTAC; PMID 38687638)
T9 PROTAC (binding; human; PROTAC degrader; PMID 42367045)